iAM_Pf480: Protein synthesis
Organism: Plasmodium falciparum 3D7
1 reaction.
The model file names no subsystems; reactions are grouped by the subsystem or pathway that their identifiers have in BiGG, VMH, KEGG or MetaCyc, so a group may be only a fragment of its pathway.

reaction | equation | compartment | EC | gene rule | PMID
Incorporation of asn-L residue into a protein | L-Asparagine → Asn X Ser FSLASH Thr l + H2O | cytosol | - | - | -